A biochemical reaction

## Equation
(+)-exo-5-Hydroxycamphor + NAD+ <=> (+)-Bornane-2,5-dione + NADH + H+

## Compounds
* NAD+ (C00003, C21H28N7O14P2)
* NADH (C00004, C21H29N7O14P2)
* H+ (C00080, H)
* (+)-Bornane-2,5-dione (C03037, C10H14O2)
* (+)-exo-5-Hydroxycamphor (C03448, C10H16O2)

## Substrate-product pairs
* NAD+ / NADH (RC00001)
* (+)-Bornane-2,5-dione / (+)-exo-5-Hydroxycamphor (RC00154)

## Pathways
* Pinene, camphor and geraniol degradation (map00907)
* Microbial metabolism in diverse environments (map01120)

This reaction is 5-exo-hydroxycamphor:NAD+ oxidoreductase.
KEGG reaction R10021

## Enzymes
* 5-exo-hydroxycamphor dehydrogenase (EC 1.1.1.327)

## Orthologs
* 5-exo-hydroxycamphor dehydrogenase (camD, K19649)

## Cross-references
* RHEA: 32882
